Organism: Homo sapiens

Receptors in cell-cell communication lists:
1. GHSR (Growth hormone secretagogue receptor type 1): listed by Baccin 2019 (via LIANA), CellCall (via LIANA), CellChatDB (via LIANA), CellChatDB v2, CellPhoneDB (via LIANA), CellPhoneDB v5, CellTalkDB, Cellinker (via LIANA), ConnectomeDB2025, EMBRACE (via LIANA), Guide to Pharmacology (via LIANA), HPMR (via LIANA), LIANA consensus, LRdb, NicheNet v1, NicheNet v2, OmniPath ligrecextra, Pavlicev 2017, Qiao 2014, Ramilowski 2015, connectomeDB2020, iTALK; GHRELIN signalling; secreted signaling; KEGG: hsa04080; Signaling by Growth hormone-releasing hormone; ligand-receptor; secreted ligand; literature supported; stimulation; PMID 29233536, 10604470, 15905359, 10628755, 12907757, 21402696, 11314756, 11227737, 15070777, 35027551, 34417468
2. GHRHR (Growth hormone-releasing hormone receptor): listed by Baccin 2019 (via LIANA), CellPhoneDB (via LIANA), CellPhoneDB v5, CellTalkDB, Cellinker (via LIANA), LIANA consensus, LRdb, NicheNet v1, NicheNet v2, OmniPath ligrecextra, Qiao 2014, Ramilowski 2015, iTALK; Signaling by Growth hormone-releasing hormone; ligand-receptor; literature supported; predicted; PMID 10461027
3. GPR39 (G protein-coupled receptor 39): listed by Baccin 2019 (via LIANA), CellPhoneDB v5, CellTalkDB, Cellinker (via LIANA), ConnectomeDB2025, LIANA consensus, LRdb, NicheNet v1, NicheNet v2, OmniPath ligrecextra, Ramilowski 2015, connectomeDB2020, iTALK; Signaling by Growth hormone-releasing hormone; ligand-receptor; secreted ligand; literature supported; PMID 16284174
4. MLNR (Motilin receptor): listed by CellPhoneDB (via LIANA), CellTalkDB, Cellinker (via LIANA), LIANA consensus, LRdb, NicheNet v2, OmniPath ligrecextra, Qiao 2014, Ramilowski 2015, connectomeDB2020, iTALK; secreted ligand; literature supported; PMID 12606621
5. PTGER3 (Prostaglandin E2 receptor EP3 subtype): listed by CellCall (via LIANA), CellPhoneDB (via LIANA), CellTalkDB, LIANA consensus, NicheNet v1, NicheNet v2; predicted; PMID 32103204
6. TBXA2R (Thromboxane A2 receptor): listed by CellPhoneDB (via LIANA), CellTalkDB, LIANA consensus, NicheNet v1, NicheNet v2; predicted; PMID 32103204
7. PTGIR (Prostacyclin receptor): listed by CellPhoneDB (via LIANA), CellTalkDB, LIANA consensus, NicheNet v1; predicted; PMID 32103204
8. ADRA1A (Alpha-1A adrenergic receptor): listed by NicheNet v1; predicted
9. ADRA1B (Alpha-1B adrenergic receptor): listed by NicheNet v1; predicted
10. ADRA1D (Alpha-1D adrenergic receptor): listed by NicheNet v1; predicted
11. AGTR1 (Type-1 angiotensin II receptor): listed by NicheNet v1; predicted
12. AVPR1A (Vasopressin V1a receptor): listed by NicheNet v1; predicted
13. AVPR1B (Vasopressin V1b receptor): listed by NicheNet v1; predicted
14. BDKRB1 (B1 bradykinin receptor): listed by NicheNet v1; predicted
15. BDKRB2 (B2 bradykinin receptor): listed by NicheNet v1; predicted
16. CASR (Extracellular calcium-sensing receptor): listed by NicheNet v1; predicted
17. CCKAR (Cholecystokinin receptor type A): listed by NicheNet v1; predicted
18. CCKBR (Gastrin/cholecystokinin type B receptor): listed by NicheNet v1; predicted
19. CHRM1 (Muscarinic acetylcholine receptor M1): listed by NicheNet v1; predicted
20. CHRM3 (Muscarinic acetylcholine receptor M3): listed by NicheNet v1; predicted
21. CHRM5 (Muscarinic acetylcholine receptor M5): listed by NicheNet v1; predicted
22. CYSLTR1 (Cysteinyl leukotriene receptor 1): listed by NicheNet v1; predicted
23. CYSLTR2 (Cysteinyl leukotriene receptor 2): listed by NicheNet v1; predicted
24. EDNRA (Endothelin-1 receptor): listed by NicheNet v1; predicted
25. EDNRB (Endothelin receptor type B): listed by NicheNet v1; predicted
26. F2R (Proteinase-activated receptor 1): listed by NicheNet v1; predicted
27. F2RL1 (Proteinase-activated receptor 2): listed by NicheNet v1; predicted
28. F2RL2 (Proteinase-activated receptor 3): listed by NicheNet v1; predicted
29. F2RL3 (Proteinase-activated receptor 4): listed by NicheNet v1; predicted
30. FFAR1 (Free fatty acid receptor 1): listed by NicheNet v1; predicted
31. FFAR2 (Free fatty acid receptor 2): listed by NicheNet v1; predicted
32. FFAR3 (Free fatty acid receptor 3): listed by NicheNet v1; predicted
33. FPR2 (N-formyl peptide receptor 2): listed by NicheNet v1; predicted
34. GCGR (Glucagon receptor): listed by NicheNet v1; predicted
35. GNRHR (Gonadotropin-releasing hormone receptor): listed by NicheNet v1; predicted
36. GPR132 (Probable G protein-coupled receptor 132): listed by NicheNet v1; predicted
37. GPR17 (Uracil nucleotide/cysteinyl leukotriene receptor): listed by NicheNet v1; predicted
38. GPR4 (G protein-coupled receptor 4): listed by NicheNet v1; predicted
39. GPR65 (G protein-coupled receptor 65): listed by NicheNet v1; predicted
40. GPR68 (G protein-coupled receptor 68): listed by NicheNet v1; predicted
41. GPRC6A (G protein-coupled receptor family C group 6 member A): listed by NicheNet v1; predicted
42. GRM1 (Metabotropic glutamate receptor 1): listed by NicheNet v1; predicted
43. GRM5 (Metabotropic glutamate receptor 5): listed by NicheNet v1; predicted
44. GRPR (Gastrin-releasing peptide receptor): listed by NicheNet v1; predicted
45. HCRTR1 (Orexin/Hypocretin receptor type 1): listed by NicheNet v1; predicted
46. HCRTR2 (Orexin receptor type 2): listed by NicheNet v1; predicted
47. HRH1 (Histamine H1 receptor): listed by NicheNet v1; predicted
48. HTR2A (5-hydroxytryptamine receptor 2A): listed by NicheNet v1; predicted
49. HTR2B (5-hydroxytryptamine receptor 2B): listed by NicheNet v1; predicted
50. HTR2C (5-hydroxytryptamine receptor 2C): listed by NicheNet v1; predicted
51. KISS1R (KiSS-1 receptor): listed by NicheNet v1; predicted
52. LPAR1 (Lysophosphatidic acid receptor 1): listed by NicheNet v1; predicted
53. LPAR2 (Lysophosphatidic acid receptor 2): listed by NicheNet v1; predicted
54. LPAR3 (Lysophosphatidic acid receptor 3): listed by NicheNet v1; predicted
55. LPAR4 (Lysophosphatidic acid receptor 4): listed by NicheNet v1; predicted
56. LPAR5 (Lysophosphatidic acid receptor 5): listed by NicheNet v1; predicted
57. LPAR6 (Lysophosphatidic acid receptor 6): listed by NicheNet v1; predicted
58. LTB4R (Leukotriene B4 receptor 1): listed by NicheNet v1; predicted
59. LTB4R2 (Leukotriene B4 receptor 2): listed by NicheNet v1; predicted
60. MCHR1 (Melanin-concentrating hormone receptor 1): listed by NicheNet v1; predicted
61. NMBR (Neuromedin-B receptor): listed by NicheNet v1; predicted
62. NMUR1 (Neuromedin-U receptor 1): listed by NicheNet v1; predicted
63. NMUR2 (Neuromedin-U receptor 2): listed by NicheNet v1; predicted
64. NPFFR1 (Neuropeptide FF receptor 1): listed by NicheNet v1; predicted
65. NPFFR2 (Neuropeptide FF receptor 2): listed by NicheNet v1; predicted
66. NPSR1 (Neuropeptide S receptor): listed by NicheNet v1; predicted
67. NTSR1 (Neurotensin receptor type 1): listed by NicheNet v1; predicted
68. NTSR2 (Neurotensin receptor type 2): listed by NicheNet v1; predicted
69. OPN4 (Melanopsin): listed by NicheNet v1; predicted
70. OXTR (Oxytocin receptor): listed by NicheNet v1; predicted
71. P2RY1 (P2Y purinoceptor 1): listed by NicheNet v1; predicted
72. P2RY10 (Putative P2Y purinoceptor 10): listed by NicheNet v1; predicted
73. P2RY2 (P2Y purinoceptor 2): listed by NicheNet v1; predicted
74. P2RY6 (P2Y purinoceptor 6): listed by NicheNet v1; predicted
75. PROKR1 (Prokineticin receptor 1): listed by NicheNet v1; predicted
76. PROKR2 (Prokineticin receptor 2): listed by NicheNet v1; predicted
77. PTAFR (Platelet-activating factor receptor): listed by NicheNet v1; predicted
78. PTGER1 (Prostaglandin E2 receptor EP1 subtype): listed by NicheNet v1; predicted
79. PTGFR (Prostaglandin F2-alpha receptor): listed by NicheNet v1; predicted
80. QRFPR (Pyroglutamylated RF-amide peptide receptor): listed by NicheNet v1; predicted
81. TACR1 (Substance-P receptor): listed by NicheNet v1; predicted
82. TACR2 (Substance-K receptor): listed by NicheNet v1; predicted
83. TACR3 (Neuromedin-K receptor): listed by NicheNet v1; predicted
84. TRHR (Thyrotropin-releasing hormone receptor): listed by NicheNet v1; predicted
85. UTS2R (Urotensin-2 receptor): listed by NicheNet v1; predicted
86. XCR1 (Chemokine XC receptor 1): listed by NicheNet v1; predicted

Ligand: GHRL
Protein name: Appetite-regulating hormone